One subsystem of Published model iCB925, a genome-scale metabolic model of an organism that the file does not name: 1 reaction and 1 gene.
The model file names no subsystems; reactions are grouped by the subsystem or pathway that their identifiers have in BiGG, VMH, KEGG or MetaCyc, so a group may be only a fragment of its pathway.

reaction | equation | compartment | EC | gene rule | PMID
D-alanine transaminase | akg + ala-D <-> glu-D + pyr | cytoplasm | 2.6.1.21 | Cbei_2762 | -

Subsystem: Stickland Reaction